One subsystem of Capuani2015 - Human Core Catabolic Network (BioModels MODEL1506170000), a genome-scale metabolic model of Homo sapiens: 1 reaction.

reaction | equation | compartment | EC | gene rule | PMID
Glycine production from serine and NADP | L-Serine + H2O + 2 NADP+ -> Glycine + 2 NADPH + CO2 + 2 H+ | model | - | - | -

Subsystem: Folate Metabolism